Phospholipid metabolism in Pyrococcus horikoshii (strain ATCC 700860 / DSM 12428 / JCM 9974 / NBRC 100139 / OT-3)

Class: Lipid metabolism

Member: Archaetidylinositol phosphate synthase, gene PH0460, UniProt O58215, EC 2.7.8.39
  CDP-2,3-bis-O-(phytanyl)-sn-glycerol + 1D-myo-inositol 3-phosphate = saturated 1-archaetidyl-1D-myo-inositol 3-phosphate + CMP + H(+) [RHEA:36823]
  Cofactors: Mn(2+), Mg(2+)
  Location: Cell membrane; Multi-pass membrane protein
  Evidence for the pathway: by similarity
